Pathway figure: ATM kinase activity modulates TRAIL sensitivity
Paper: A New Player in the Development of TRAIL Based Therapies for Hepatocarcinoma Treatment: ATM Kinase. Venturina Stagni, et al. Cancers (Basel). 2012 Jun;4(2):354-378. PMC3712690, F1
Text mining of the figure suggests these Homo sapiens genes: CHEK2, CFLAR, TNFRSF10B, TNFSF10, ATM

Caption: ATM kinase activity modulates TRAIL sensitivity. DNA damaging agents trigger ATM kinase activity which in turn modulates TRAIL sensitivity through three mechanisms: (1) ATM activity promotes TRAIL R2 expression []; (2) TRAIL-R1 and TRAIL-R2 stimulation, further promote ATM catalytic activity [,] and triggers downstream Chk2 activation, which triggers Caspases activation through the mitochondria pathway []; (3) ATM activity directly down regulates cFLIP proteins levels []. Overall these signalling pathways identify ATM as a central modulator of TRAIL sensitivity triggered by DNA damaging chemotherapeutic drugs.
